Fe-siderophores (cpd27062) in ModelSEED biochemistry

formula FeR, charge 3; SMILES [*][Fe+3]

MetaCyc Fe-siderophores

Formed in:
- H2O [inside] + ATP [inside] + Fe-siderophores [outside] => ADP [inside] + Phosphate [inside] + H+ [inside] + Fe-siderophores [inside] (rxn18677, EC 3.6.3.34)
- NADP + H+ + 2 Fe+2 + 2 Siderophore <=> NADPH + 2 Fe-siderophores (rxn26432, EC 1.16.1.9)
- Fe-siderophores [outside] <=> Fe-siderophores [inside] (rxn27346)